A KEGG ortholog group

The ortholog described above: propanediol dehydratase-reactivating factor small subunit
KEGG ortholog K27265
Symbol: pduH
